Oligodendrocyte death, increased
Key event 2265, AOP-Wiki

Level of organisation: Cellular
Cell type: oligodendrocyte
Organ: nervous system
Component: process cell death (GO:0008219), object oligodendrocyte (CL:0000128), action increased
Upstream events: Lysolecithin cell membrane integration, increased; Increase, Inflammation
Downstream events: Demyelination, increased
Taxa (evidence): Homo sapiens
Sex: Unspecific

Part of:
- Inhibition of neuropathy target esterase leading to delayed neuropathy via lysolecithin cell membrane integration (AOP 543, as key event)
- Inhibition of neuropathy target esterase leading to delayed neuropathy via increased inflammation (AOP 544, as key event)

How it works:
Oligodendrocytes are the myelinating cells in the CNS (Arnett, et al., 2004). Myelination arises when extensions of the oligodendrocyte cell membrane, referred to as “processes”, repeatedly wrap around axons in the brain and spinal cord to create multi-layer sheaths (Baumann & Pham-Dinh, 2001). These critical glial cells provide protection to neurons and enhance neuronal signaling by increasing conduction velocity. In cases of disease or toxic insult, oligodendrocyte death can occur from a number of mechanisms. Common mechanisms that may contribute to cell death include pro-inflammatory cytokine death pathways, oxidative damage, elevation of the sphingomyelinase-ceramide pathway, and genetic alterations, among others (McTigue & Tripathi, 2008).

References:
Arnett, H. A., Fancy, S. P., Alberta, J. A., Zhao, C., Plant, S. R., Kaing, S., . . . Stiles, C. D. (2004). bHLH Transcription Factor Olig1 is Required to Repair Demyelinated Lesions in the CNS. Science, 306(5704), 2111-2115.
Baumann, N., & Pham-Dinh, D. (2001). Biology of Oligodendrocyte and Myelin in the Mammalian Central Nervous System. Physiological Reviews, 81(2), 871-927.
McTigue, D. M., & Tripathi, R. B. (2008). The life, death, and replacement of oligodendrocytes in the adult CNS. Journal of Neurochemistry, 107(1), 1-19.